Pathway figure: Schematic of pFUS-induced molecular response
Paper: Anti-inflammatory drugs suppress ultrasound-mediated mesenchymal stromal cell tropism to kidneys. Scott R. Burks, et al. Sci Rep. 2017;7:8607. PMC5561076, F6

Caption: Schematic of pFUS-induced molecular response. Stimulation in the pathway is shown by a green arrows and inhibition by a red “T”. Blocking any particular point with a drug blunts the expression of chemoattractants and MSC tropism.
